(11Z,14Z,17Z)-icosa-11,14,17-trienoyl-CoA (cpd23510) in ModelSEED biochemistry

formula C41H64N7O17P3S, charge -4, mass 1055.0; SMILES CC/C=C\C/C=C\C/C=C\CCCCCCCCCC(=O)SCCNC(=O)CCNC(=O)[C@H](O)C(C)(C)COP(=O)([O-])OP(=O)([O-])OC[C@H]1O[C@@H](n2cnc3c(N)ncnc32)[C@H](O)[C@@H]1OP(=O)([O-])[O-]; InChIKey BVBYYRVLCDMZNJ-UBQHHBPXSA-J

Synonyms: (11Z,14Z,17Z)-eicosa-11,14,17-trienoyl-CoA; (11Z,14Z,17Z)-eicosatrienoyl-CoA; (11Z,14Z,17Z)-icosatrienoyl-CoA; 20:3delta11,14,17

MetaCyc CPD-12647

Formed in:
- 2 NADPH + 3 H+ + Malonyl-CoA + alpha-Linolenoyl-CoA => H2O + 2 NADP + CoA + CO2 + (11Z,14Z,17Z)-icosa-11,14,17-trienoyl-CoA (rxn22044, EC 2.3.1.119)
- NADH + H+ + (2E,11Z,14Z,17Z)-eicosatetraenoyl-CoA => NAD + (11Z,14Z,17Z)-icosa-11,14,17-trienoyl-CoA (rxn42433)
Consumed in:
- O2 + (11Z,14Z,17Z)-icosa-11,14,17-trienoyl-CoA + Donor-H2 <=> 2 H2O + Acceptor + (5Z,11Z,14Z,17Z)-icosa-5,11,14,17-tetraenoyl-CoA (rxn22046)
- H2O + (11Z,14Z,17Z)-icosa-11,14,17-trienoyl-CoA => CoA + H+ + ETA (rxn42171)
- H+ + RH + (11Z,14Z,17Z)-icosa-11,14,17-trienoyl-CoA <=> CoA + (11Z,14Z,17Z)-icosatrienoyl-lipid (rxn42693)
- O2 + 2 H+ + (11Z,14Z,17Z)-icosa-11,14,17-trienoyl-CoA + 2 FERROCYTOCHROME-B5 <=> 2 H2O + (8Z,11Z,14Z,17Z)-Icosatetraenoyl-CoA + 2 FERRICYTOCHROME-B5 (rxn46503)
- O2 + 2 H+ + (11Z,14Z,17Z)-icosa-11,14,17-trienoyl-CoA + 2 FERROCYTOCHROME-B5 <=> 2 H2O + (5Z,11Z,14Z,17Z)-icosa-5,11,14,17-tetraenoyl-CoA + 2 FERRICYTOCHROME-B5 (rxn48528)